NAD(+) biosynthesis in Bacillus anthracis (strain A0248)

Class: Cofactor biosynthesis

Sub-pathway: deamido-NAD(+) from nicotinate D-ribonucleotide
Step 1 of 1: Probable nicotinate-nucleotide adenylyltransferase, gene nadD (BAA_4577), UniProt C3P8N9, EC 2.7.7.18
  nicotinate beta-D-ribonucleotide + ATP + H(+) = deamido-NAD(+) + diphosphate [RHEA:22860]
  Evidence for the pathway: by sequence model

Sub-pathway: NAD(+) from deamido-NAD(+) (ammonia route)
Step 1 of 1: NH(3)-dependent NAD(+) synthetase, gene nadE (BAA_2067), UniProt C3P7H9, EC 6.3.1.5
  deamido-NAD(+) + NH4(+) + ATP = AMP + diphosphate + NAD(+) + H(+) [RHEA:21188]
  Evidence for the pathway: by sequence model

Sub-pathway: quinolinate from iminoaspartate
Step 1 of 1: Quinolinate synthase, gene nadA (BAA_4677), UniProt C3P9B5, EC 2.5.1.72
  iminosuccinate + dihydroxyacetone phosphate => quinolinate + phosphate + 2 H2O + H(+) [RHEA:25888]
  Cofactors: [4Fe-4S] cluster
  Location: Cytoplasm
  Evidence for the pathway: by sequence model
